MIR199B: innate immunity interactions
Curated in InnateDB. Organism: Homo sapiens.

EGR1 interacts with MIR199B (physical association; MIR199B dna). chromatin immunoprecipitation assay, lymphocyte, chronic myeloid leukemia cell line, PMID 20811575